Relations of Homo sapiens PDE10A in Comparative Toxicogenomics Database, through Pathway Commons
This database curates links between chemicals and genes. Its gene-to-gene pairs are inferred by rule, often only because both genes are linked to the same chemical, so the cited papers may not show a direct effect.

PDE10A controls consumption of 3',5'-cyclic AMP [PMID 10373451]; 3',5'-cyclic GMP [PMID 8557689, 10373451, 17307970].
PDE10A has its expression controlled by NOG [PMID 27188386].
PDE10A is affected by 2-palmitoylglycerol [PMID 37199045]; 3',5'-cyclic AMP [PMID 10373451]; 3',5'-cyclic GMP [PMID 10373451]; 4,4'-sulfonyldiphenol [PMID 31601247]; Aflatoxin B2 alpha [PMID 30157460]; CGP 52608 [PMID 28238834]; N(alpha)-methyl-L-tryptophan [PMID 31054353]; N-methyl-4-phenylpyridinium [PMID 24810058]; S-(1,2-dichlorovinyl)-L-cysteine [PMID 35811015]; aflatoxin B1 [PMID 27153756]; all-trans-retinoic acid [PMID 21934132]; aristolochic acid A [PMID 33212167]; belinostat [PMID 26272509, 27188386]; benzo[a]pyrene diol epoxide I [PMID 20382639]; bisphenol A [PMID 28505145, 31601247]; butanal [PMID 26079696]; cadmium atom [PMID 31082426, 35301059]; cadmium dichloride [PMID 26472689]; cisplatin [PMID 27392435]; clothianidin [PMID 31626844]; dipyridamole [PMID 10373451]; dorsomorphin [PMID 27188386]; doxorubicin [PMID 29803840]; entinostat [PMID 26272509, 27188386]; fulvestrant [PMID 31601247].
PDE10A is affected by lipopolysaccharide [PMID 35811015]; mercury dibromide [PMID 26272509, 27188386]; nickel sulfate [PMID 22714537]; p-chloromercuribenzoic acid [PMID 26272509, 27188386]; panobinostat [PMID 26272509, 27188386]; paracetamol [PMID 29067470]; pentanal [PMID 26079696]; phenylmercury acetate [PMID 26272509, 27188386]; trichostatin A [PMID 24935251, 26272509, 27188386]; valproic acid [PMID 23665938, 24383497, 24935251, 25979313, 26272509, 27188386 and 2 more]; vorinostat [PMID 26272509, 27188386].
PDE10A is in a complex with RORA.